Rex1 - Thermotogales
Thermotogales, RegPrecise 3

Biological process: Energy metabolism
Effector: NADH
Regulator family: Rex
Regulator type: Transcription factor
Regulation mode: repressor
Genomes: Thermotoga sp. RQ2 (7 genes); Thermotoga maritima MSB8 (8 genes); Thermotoga neapolitana DSM 4359 (7 genes); Fervidobacterium nodosum Rt17-B1 (5 genes); Thermotoga petrophila RKU-1 (7 genes); Thermosipho melanesiensis BI429 (7 genes); Thermotoga lettingae TMO (7 genes); Thermosipho africanus TCF52B (7 genes); Thermotoga naphthophila RKU-10 (2 genes)
Most common sites: TTGTGAAGTAGGTAACAA, TTGTGAATACAGTAACAA, TTGTGAAAAAAATAACGT, TCGTGAAATAATTAACGA, TCGTGAAAAATATAACGT, TCGTGAAATAAATAACGA

Regulated gene orthologs, most conserved first:
- TM1420 (Fe-hydrogenase, thioredoxin subunit, 2Fe-2S cluster binding protein): 9 of 9 genomes (TRQ2_1314, TM1420, CTN_1072, Fnod_0319, Tpet_1372, Tmel_0495, Tlet_0957, THA_782, Tnap_1390)
- TM1421 (Fe-hydrogenase, 2Fe-2S iron-sulfur cluster binding protein): 9 of 9 genomes (TRQ2_1315, TM1421, CTN_1071, Fnod_0318, Tpet_1371, Tmel_0494, Tlet_0956, THA_783, Tnap_1389)
- TM1423 (predicted protein serine/threonine phosphatase): 8 of 9 genomes (TRQ2_1316, TM1423, CTN_1070, Fnod_0317, Tpet_1370, Tmel_0493, Tlet_0955, THA_784)
- hydC (Fe-hydrogenase, gamma subunit, FeS cluster containing): 8 of 9 genomes (TRQ2_1317, TM1424, CTN_1069, Fnod_0227, Tpet_1369, Tmel_0492, Tlet_0954, THA_785)
- hydB (Fe-hydrogenase, beta subunit, FeS cluster, FMN, NAD(P)H dehydrogenase activity): 8 of 9 genomes (TRQ2_1318, TM1425, CTN_1068, Fnod_0226, Tpet_1368, Tmel_0491, Tlet_0953, THA_786)
- hydA (Fe-hydrogenase, alpha subunit, FeS cluster, hydrogenase activity): 7 of 9 genomes (TRQ2_1319, TM1426, CTN_1067, Tpet_1367, Tmel_0490, Tlet_0952, THA_787)
- rex1 (Redox sensitive transcriptional regulator paralog, Rex family): 7 of 9 genomes (TRQ2_1320, TM1427, CTN_1066, Tpet_1366, Tmel_0489, Tlet_0951, THA_788)
